MNXR110503: L-prolyl-[peptidyl-carrier protein]:electron-transfer flavoprotein oxidoreductase

Reaction: 2 Reduced electron-transferring flavoprotein (MNXM162270) + Pyrrole-2-carbonyl-[pcp] (MNXM7724) = 2 Electron-transferring flavoprotein (MNXM2228) + L-Prolyl-[pcp] (MNXM7482)
Not balanced or not checked.
EC numbers: 1.3.8.14 (L-prolyl-[peptidyl-carrier protein] dehydrogenase)

The same reaction in each source database:
- KEGG R06747 (L-prolyl-[peptidyl-carrier protein]:electron-transfer flavoprotein oxidoreductase): L-Prolyl-[pcp] + 2 Electron-transferring flavoprotein <=> Pyrrole-2-carbonyl-[pcp] + 2 Reduced electron-transferring flavoprotein
